Opioid prodynorphin pathway

Organism: multiple species (generic pathway)
Source: PANTHER Pathway P05916

Outcomes:
- analgesic pain relief: activated by: cAMP
- antidiuretic effects: activated by: cAMP
- antidiuretic effects: activated by: vasopressin

Steps (the source gives no order; links and order are inferred where one step's product is used by another):

(1) Transcription
Product: preprodynorphin (RNA)
Template: preprodynorphin (DNA)
Takes place in: nucleus
Activated by: dehydration or salt loading stress
Where:
  preprodynorphin (DNA): genes of PANTHER subfamilies PTHR11438:SF4
Followed by: step 2

(2) Known transition omitted
Equation: preprodynorphin (RNA) [nucleus] → prodynorphin [endoplasmic reticulum]
Where:
  prodynorphin: family of Homo sapiens PDYN; Macaca mulatta PDYN; Mus musculus Pdyn; Pan troglodytes PDYN
Followed by: step 3

(3) Known transition omitted
Equation: prodynorphin [endoplasmic reticulum] → dynorphin [exocytic vesicle]
Where:
  dynorphin: family of Homo sapiens PDYN; Macaca mulatta PDYN; Mus musculus Pdyn; Pan troglodytes PDYN
Followed by: step 4

(4) Transport
Equation: dynorphin [exocytic vesicle] → dynorphin
Activated by: SNARE COMPLEX [exocytic vesicle]
Where:
  SNARE COMPLEX: family of Homo sapiens VAMP8, VAMP2, STX3, VAMP3, SNAP29, SNAP23, VAMP1, SNAP25; Anopheles gambiae 1281784; Arabidopsis thaliana SNAP33, SNAP29, SNAP30; Aspergillus nidulans FGSC A4 ANIA_08769; Bos taurus VAMP1, VAMP3, VAMP2, SNAP25, VAMP8; Caenorhabditis briggsae A0AAE9JL12; Caenorhabditis elegans snb-1, aex-4, snap-29, ric-4; Canis lupus familiaris VAMP8; Danio rerio snap25b, snap25a, stx3b, vamp8, vamp2; Drosophila melanogaster Snap25, Syb, Snap24, Snap29, nSyb; Gallus gallus SNAP25; Macaca mulatta STX3, SNAP29, VAMP2, SNAP25, SNAP23, VAMP8; Monodelphis domestica STX3, SNAP25, F6XYX9; Mus musculus Vamp2, Vamp1, Vamp3, Stx3, Snap25, Vamp8, Snap29, Snap23; Ornithorhynchus anatinus SNAP25; Pan troglodytes SNAP23, STX3, SNAP25, SNAP29, VAMP3, VAMP2; Rattus norvegicus Snap29, Vamp1, Stx3, Vamp3, Vamp2, Vamp8; Saccharomyces cerevisiae S288C SNC1, SNC2; Schizosaccharomyces pombe 972h- syb1; Strongylocentrotus purpuratus GeneID_373401
Followed by: step 5

(5) Heterodimer association
Equation: Complex (GDP/G-protein/ Sigma Receptor) + dynorphin → Complex (GDP/G-protein/ Sigma Receptor/endorphins (morphine like))
Where:
  Complex (GDP/G-protein/ Sigma Receptor) = complex of Kappa Receptor, G-protein, GDP
  Kappa Receptor: family of Homo sapiens OPRK1; Bos taurus OPRK1; Canis lupus familiaris OPRK1; Mus musculus Oprk1; Rattus norvegicus Oprk1
  G-protein: family of Homo sapiens GNG4, GNB5, GNB2, GNG10, GNAI2, GNAI3, GNGT2, GNAO1, GNG3, GNG7, GNB3, GNB4, GNG5, GNB1, GNG8, GNAI1, GNG12, GNG2; Anopheles gambiae AGAP005773, 1276580, 1281667, AGAP005911, AGAP005912, 1276572; Arabidopsis thaliana GB1; Aspergillus nidulans FGSC A4 sfaD; Bos taurus GNG3, GNB3, GNAI1, GNB4, GNG12, GNG2, GNB1, GNG5, GNG7, GNG8, GNB2, GNG4, GNGT2, GNG10; Branchiostoma floridae LOC118415195, LOC118430472; Caenorhabditis elegans gpb-1, gpb-2, goa-1; Canis lupus familiaris GNB4, GNAI2, GNG8, GNG3, GNB1, A0A8I3PWP4, LOC119877015; Ciona intestinalis gi1; Cryptococcus deneoformans JEC21 CND03830; Danio rerio gnai2b, gnb4a, gnb5b, gnb3b, gnai2a, gng7, gnao1b, gnaia, gnai3, gnb5a, gnb3a, gngt2a, gng3, gnb1b, gnb1a, gnai1, gng5; Dictyostelium discoideum gpbA; Dictyostelium purpureum DICPUDRAFT_93216; Drosophila melanogaster Galphao, Galphai, Gbeta13F, Gbeta5, Gbeta76C; Gallus gallus GNG5, GNAI1, GNB1, RCJMB04_22c19, GNB4; Ixodes scapularis Gbeta13F; Macaca mulatta GNG2, GNG7, GNAI3, GNB4, GNG12, GNG4, GNAI2, GNB3, GNG5, GNB5, GNAO1, GNB1; Monodelphis domestica GNB3, GNG3, GNG4, GNG10, GNAI1, A0A5F8GE23, GNG8, GNB1, GNG12, GNB4; Mus musculus Gnb5, Gnb4, Gng2, Gng10, Gng4, Gnb2, Gng8, Gnai1, Gnai2, Gng12, Gnb3, Gnao1, Gnb1, Gnai3, Gng7, Gng5, Gngt2, Gng3; Neurospora crassa OR74A gnb-1; Ornithorhynchus anatinus GNG2, GNG7, GNAI1, GNG5, GNB4, GNB1, GNG4; Pan troglodytes GNG4, GNG3, GNAI2, GNB3, GNAO1, GNB4, GNAI3, GNG12, GNG10, GNG5, GNB2, GNB5; Rattus norvegicus Gng5, Gnai3, Gnao1, Gng8, Gnb3, Gnb1, Gnb2, Gng12, Gnai2, Gng3, Gng7; Saccharomyces cerevisiae S288C STE4; Schizosaccharomyces pombe 972h- git5; Sclerotinia sclerotiorum 1980 UF-70 SS1G_03482; Xenopus tropicalis gnai3, gng2, gng3, gng7
  Complex (GDP/G-protein/ Sigma Receptor/endorphins (morphine like)) = complex of GDP, G-protein, Kappa Receptor, dynorphin
Followed by: step 6

(6) Dissociation
Equation: Complex (GDP/G-protein/ Sigma Receptor/endorphins (morphine like)) + GTP → GDP + Complex (Sigma Receptor/endorphins (morphine like)) + Complex (GTP/G-protein) {active}
Where:
  Complex (Sigma Receptor/endorphins (morphine like)) = complex of dynorphin, Kappa Receptor
  Complex (GTP/G-protein) {active} = complex of G-protein, GTP
Followed by: step 7

(7) State transition
Equation: AC → AC {active}
Inhibited by: Complex (GTP/G-protein) {active}
Where:
  AC: family of Homo sapiens ADCY2, ADCY7; Bos taurus ADCY7, ADCY2; Macaca mulatta ADCY7, ADCY2; Monodelphis domestica ADCY2; Mus musculus Adcy7, Adcy2; Ornithorhynchus anatinus ADCY2; Pan troglodytes ADCY7; Rattus norvegicus Adcy2, Adcy7
Followed by: step 8

(8) State transition
Equation: ATP → cAMP
Enzyme or catalyst: AC {active}
Followed by: antidiuretic effects, analgesic pain relief

(9) Transcription
Product: prepropressophysin (RNA)
Template: prepropressophysin (DNA)
Takes place in: nucleus
Activated by: dehydration or salt loading stress
Where:
  prepropressophysin (DNA): genes of PANTHER subfamilies PTHR11681:SF15, PTHR11681:SF2, PTHR11681:SF9
Followed by: step 10

(10) Known transition omitted
Equation: prepropressophysin (RNA) [nucleus] → provasopressin [endoplasmic reticulum]
Where:
  provasopressin: family of Homo sapiens OXT, AVP; Bos taurus OXT; Danio rerio avp, oxt; Gallus gallus AVP; Macaca mulatta OXT; Mus musculus Oxt, Avp; Pan troglodytes OXT, AVP; Rattus norvegicus Avp, Oxt
Followed by: step 11

(11) Known transition omitted
Equation: provasopressin [endoplasmic reticulum] → vasopressin [exocytic vesicle]
Where:
  vasopressin: family of Homo sapiens OXT, AVP; Bos taurus OXT; Danio rerio avp, oxt; Gallus gallus AVP; Macaca mulatta OXT; Mus musculus Oxt, Avp; Pan troglodytes OXT, AVP; Rattus norvegicus Avp, Oxt
Followed by: step 12

(12) Transport
Equation: vasopressin [exocytic vesicle] → vasopressin
Activated by: SNARE COMPLEX [exocytic vesicle]
Followed by: antidiuretic effects

Members (34): ADCY2, ADCY7, AVP, GNAI1, GNAI2, GNAI3, GNAO1, GNB1, GNB2, GNB3, GNB4, GNB5, GNG10, GNG12, GNG2, GNG3, GNG4, GNG5, GNG7, GNG8, GNGT2, OPRK1, OXT, PDYN, SNAP23, SNAP25, SNAP29, STX3, VAMP1, VAMP2, VAMP3, VAMP8, preprodynorphin, prepropressophysin